lcl (ZFIN:ZDB-GENE-070117-2157)
GO-CAM causal activity model. Organism: Danio rerio.

Annotated activities:
- ZDB-GENE-070117-2157 acts causally upstream of or within developmental pigmentation [mutant phenotype: PMID 9007256]